SUGT1P2 (Homo sapiens): relations recorded in Comparative Toxicogenomics Database

SUGT1P2 is affected by sodium arsenite [PMID 34032870].